Caption: In silico reconstruction of the Aspergillus CWIS pathway based on Aspergillus and S. cerevisiae genome information. The putative orthologous proteins involved in CWIS in Aspergillus and S. cerevisiae are represented; An, Ao, and Af indicate the number of BLAST hits for A. nidulans, A. oryzae, and A. fumigatus, respectively. Most genes for CWIS are nonredundant and are well conserved among the Aspergillus fungi and S. cerevisiae. Shaded circles represent transcription factors. Rectangles with rounded edges represent components of the MAPK signaling pathway. Ellipses represent signals that are not part of the MAPK signaling pathway. MAPKK, MAPK kinase; MAPKKK, MAPK kinase kinase.
Paper: MpkA-Dependent and -Independent Cell Wall Integrity Signaling in Aspergillus nidulans  . Tomonori Fujioka, et al. Eukaryot Cell. 2007 Aug;6(8):1497-1510. PMC1951132, FIG. 1
Pathway figure: In silico reconstruction of the Aspergillus CWIS pathway based on Aspergillus and S
